Regulon: YtrA regulon
Organism: Clostridium bolteae ATCC BAA-613
Source: RegPrecise 3
Regulator type: Transcription factor
Size: 3 genes in 1 operons
Method: comparative genomics reconstruction; positions are relative to the first gene's start codon
Biological process: Multidrug resistance; Multidrug efflux; Antibiotic resistance
Regulator family: GntR/Others
Regulator locus tag: CLOBOL_00493
Regulog: YtrA - Clostridia-3

Regulated operons:
- ytrA-ytrB-ytrD. Site: AACTGTATTAATATACTTAATACAGAT at -65 (score 6.2). Genes: ytrA (CLOBOL_00493): Transcriptional regulator, GntR family; ytrB (CLOBOL_00492): ABC-type multidrug transport system, ATPase component; ytrD (CLOBOL_00491): ABC-type transport system, permease component.
